Possible Homo sapiens genes, matched automatically to the figure's text: PIK3R2, VEGFD, VEGFB, PGF, VEGFA, VEGFC, AKT2, AKT3, AKT1

Caption: (Graphical abstract) Exosomes secreted from BMMSCs carrying miR‐126 promoted the angiogenesis of HUVECs by down‐regulating PIK3R2 to activate the PI3K/Akt signalling pathway. BMMSCs, bone marrow mesenchymal stem cells; HUVECs, human umbilical vein endothelial cells; PIK3R2, phosphoinositol‐3 kinase regulatory subunit 2
Paper: Exosomes from microRNA‐126 overexpressing mesenchymal stem cells promote angiogenesis by targeting the PIK3R2‐mediated PI3K/Akt signalling pathway. Lei Zhang, et al. J Cell Mol Med. 2021 Feb;25(4):2148-2162. PMC7882955, F7
Pathway figure: (Graphical abstract) Exosomes secreted from BMMSCs carrying miR‐126 promoted the angiogenesis of HUVECs by down‐regulating PIK3R2 to activate the PI3K/Akt signalling pathway
